Thenoyltrifluoroacetone
organism not stated, Comparative Toxicogenomics Database, MeSH D013804

Interactions in context:
- [Thenoyltrifluoroacetone results in decreased abundance of Superoxides] inhibits the reaction [Glucose results in increased expression of SERPINE1 mRNA] (PMID 11050244)
- [Thenoyltrifluoroacetone results in decreased abundance of Superoxides] inhibits the reaction [Glucose results in increased expression of TGFB1 mRNA] (PMID 11050244)
